Pyruvate metabolism in Lacticaseibacillus casei BL23
Subsystem of Koduru2022 - Lactobacillus casei BL23 (BioModels MODEL2210190002), a genome-scale metabolic model of Lacticaseibacillus casei BL23. It holds 22 reactions and 31 genes.

- Ethanol + NAD+ ⇌ Acetaldehyde + H+ + NADH in the cytoplasm. alcohol dehydrogenase (ethanol: NAD) (EC 1.1.1.1), encoded by COBRAProtein40 [LCABL_RS04130].
- Acetaldehyde + CoA + NAD+ ⇌ Acetyl-CoA + H+ + NADH in the cytoplasm. acetaldehyde dehydrogenase (acetylating) (EC 1.2.1.10), encoded by COBRAProtein40 [LCABL_RS04130].
- S-Acetyldihydrolipoamide + CoA ⇌ Acetyl-CoA + Dihydrolipoamide in the cytoplasm. pyruvate dehydrogenase (dihydrolipoamide) reversible (EC 2.3.1.12), encoded by COBRAProtein54 [LCABL_RS07510].
- CoA + Pyruvate ⇌ Acetyl-CoA + Formate in the cytoplasm. Formate C-acetyltransferase (EC 2.3.1.54), encoded by COBRAProtein413 [LCABL_RS07985] and COBRAProtein412 [LCABL_RS07980].
- Acetyl-CoA + Phosphate ⇌ Acetyl phosphate + CoA in the cytoplasm. phosphotransacetylase (EC 2.3.1.8), encoded by COBRAProtein466 [LCABL_RS05720].
- Acetyl phosphate + H2O → Acetate + H+ + Phosphate in the cytoplasm. acylphosphatase (EC 3.6.1.7), encoded by COBRAProtein61 [LCABL_RS09255].
- Acetate + ATP + CoA → Acetyl-CoA + AMP + Diphosphate in the cytoplasm. acetate CoA ligase (EC 6.2.1.1), encoded by COBRAProtein539 [LCABL_RS12795].
- Dihydrolipoamide + NAD+ ⇌ H+ + Lipoamide + NADH in the cytoplasm. Pyruvate dehydrogenase (dihydrolipoamide dehydrogenase) reversible (EC 1.8.1.4), encoded by COBRAProtein55 [LCABL_RS07515] or COBRAProtein408 [LCABL_RS08150].
- H+ + Lipoamide + Pyruvate → S-Acetyldihydrolipoamide + CO2 in the cytoplasm. pyruvate dehydrogenase (acetyl-transferring) (EC 1.2.4.1), encoded by COBRAProtein53 [LCABL_RS07505] and COBRAProtein52 [LCABL_RS07500].
- Acetaldehyde + H2O + NAD+ → Acetate + 2 H+ + NADH in the cytoplasm. aldehyde dehydrogenase (acetaldehyde, NAD) (EC 1.2.1.3), encoded by COBRAProtein496 [LCABL_RS12005].
- D-Lactate + NAD+ ⇌ H+ + NADH + Pyruvate in the cytoplasm. D-lactate dehydrogenase (EC 1.1.1.28), encoded by COBRAProtein338 [LCABL_RS00695] or COBRAProtein339 [LCABL_RS03220].
- L-Lactate + NAD+ ⇌ H+ + NADH + Pyruvate in the cytoplasm. L-lactate dehydrogenase (EC 1.1.1.27), encoded by COBRAProtein343 [LCABL_RS13255] or COBRAProtein342 [LCABL_RS11400] or COBRAProtein341 [LCABL_RS07520] or COBRAProtein340 [LCABL_RS03410].
- ATP + Bicarbonate + Pyruvate → ADP + H+ + Oxaloacetate + Phosphate in the cytoplasm. pyruvate carboxylase (EC 6.4.1.1), encoded by COBRAProtein407 [LCABL_RS07545].
- H+ + Oxaloacetate → CO2 + Pyruvate in the cytoplasm. oxaloacetate decarboxylase (EC 4.1.1.3), encoded by COBRAProtein400 [LCABL_RS10160] and COBRAProtein351 [LCABL_RS03970] and COBRAProtein399 [LCABL_RS10130].
- ATP + H2O + Pyruvate → AMP + 2 H+ + Phosphoenolpyruvate + Phosphate in the cytoplasm. phosphoenolpyruvate synthase (EC 2.7.9.2), encoded by COBRAProtein446 [LCABL_RS08490].
- ATP + Phosphate + Pyruvate ⇌ AMP + H+ + Phosphoenolpyruvate + Diphosphate in the cytoplasm. pyruvate, phosphate dikinase (EC 2.7.9.1), encoded by COBRAProtein625 [LCABL_RS12295].
- H+ + O2 + Phosphate + Pyruvate → Acetyl phosphate + CO2 + Hydrogen peroxide in the cytoplasm. pyruvate oxidase (EC 1.2.3.3), encoded by COBRAProtein478 [LCABL_RS11330] or COBRAProtein477 [LCABL_RS09775] or COBRAProtein476 [LCABL_RS02485].
- CoA + NAD+ + Pyruvate → Acetyl-CoA + CO2 + NADH in the cytoplasm. pyruvate dehydrogenase (EC 1.2.1, 1.2.1.51, 1.2.4.1), encoded by COBRAProtein53 [LCABL_RS07505] and COBRAProtein52 [LCABL_RS07500] and COBRAProtein54 [LCABL_RS07510] and COBRAProtein55 [LCABL_RS07515].
- ATP + Oxaloacetate → ADP + CO2 + Phosphoenolpyruvate in the cytoplasm. phosphoenolpyruvate carboxykinase (EC 4.1.1.49), encoded by COBRAProtein442 [LCABL_RS09960].
- D-Lactate + O2 → Hydrogen peroxide + Pyruvate in the cytoplasm. D-lactate oxidase (EC 1.13.12.4), encoded by COBRAProtein345 [LCABL_RS12155].
- L-Lactate + O2 → Hydrogen peroxide + Pyruvate in the cytoplasm. L-lactate oxidase (EC 1.13.12.4), encoded by COBRAProtein545 [LCABL_RS03855] or COBRAProtein546 [LCABL_RS12320].
- L-Malate + NADP+ → CO2 + NADPH + Pyruvate in the cytoplasm. malic enzyme (NADP) (EC 1.1.1.40), encoded by COBRAProtein351 [LCABL_RS03970].